An enzyme

Reaction
  ATP + 1-O-alkyl-sn-glycerol = ADP + 1-O-alkyl-sn-glycerol 3-phosphate

Reactions in KEGG
  ATP + 1-Alkyl-sn-glycerol <=> ADP + 1-Alkyl-sn-glycero-3-phosphate (R04126)

Substrates
  ATP; 1-O-alkyl-sn-glycerol

Products
  ADP; 1-O-alkyl-sn-glycerol 3-phosphate

Pathways
  Ether lipid metabolism (map00565)

The enzyme described above: alkylglycerol kinase
EC 2.7.1.93
Class: Transferases > Transferring phosphorus-containing groups > Phosphotransferases with an alcohol group as acceptor
Systematic name: ATP:1-O-alkyl-sn-glycerol 3-phosphotransferase
Also called: 1-alkylglycerol kinase (phosphorylating); ATP-alkylglycerol phosphotransferase; alkylglycerol phosphotransferase; ATP: 1-alkyl-sn-glycerol phosphotransferase

History
  EC 2.7.1.93 created 1976

References
  Rock CO and Snyder F. Biosynthesis of 1-alkyl-sn-glycero-3-phosphate via adenosine triphosphate:1-alkyl-sn-glycerol phosphotransferase. J Biol Chem 249:5382-7 (1974) PMID:4369816
